An enzyme

Reaction
Release of N-terminal amino acids, preferentially methionine, from peptides and arylamides

The enzyme described above: methionyl aminopeptidase
EC 3.4.11.18
Class: Hydrolases > Acting on peptide bonds (peptidases) > Aminopeptidases
Also called: methionine aminopeptidase; peptidase M; L-methionine aminopeptidase; MAP

Comment
This membrane-bound enzyme, which is present in both prokaryotes and eukaryotes, releases the initiator methionine from nascent peptides. The activity is dependent on the identity of the second, third and fourth amino acid residues of the target protein, but in general the enzyme acts only when the penultimate residue is small and uncharged (e.g. Gly, Ala, Cys, Ser, Thr, and Val). In peptidase family M24.

Orthologs
methionyl aminopeptidase (map, K01265): human METAP2, METAP1, METAP1D; budding yeast MAP2, MAP1; Arabidopsis MAP1C, MAP2A, MAP1A, MAP1B, MAP2B, MAP1D; E. coli map

History
EC 3.4.11.18 created 1990

References
Yoshida A and Lin M. NH 2 -terminal formylmethionine- and NH 2 -terminal methionine-cleaving enzymes in rabbits. J Biol Chem 247:952-7 (1972) PMID:4110013
Tsunasawa S et al. Amino-terminal processing of mutant forms of yeast iso-1-cytochrome c. The specificities of methionine aminopeptidase and acetyltransferase. J Biol Chem 260:5382-91 (1985) PMID:2985590
Freitas JO Jr et al. Microsomal methionine aminopeptidase: properties of the detergent-solubilized enzyme. Int J Biochem 17:1285-91 (1985) PMID:3937747
Ben-Bassat A et al. Processing of the initiation methionine from proteins: properties of the Escherichia coli methionine aminopeptidase and its gene structure. J Bacteriol 169:751-7 (1987) PMID:3027045
Roderick SL and Matthews BW. Crystallization of methionine aminopeptidase from Escherichia coli. J Biol Chem 263:16531 (1988) PMID:3141408
